a [protein with EGF-like domain]-3-O-[beta-D-galactosyl-(1->4)-N-acteyl-beta-D-glucosaminyl-(1->3)-alpha-L-fucosyl]-(L-serine/L-threonine) (cpd45121) in ModelSEED biochemistry

formula C23H38N2O16R3, charge 1; SMILES *[NH2+][C@H](C(*)=O)C(*)O[C@@H]1O[C@@H](C)[C@@H](O)[C@@H](O[C@H]2O[C@H](CO)[C@@H](O[C@@H]3O[C@H](CO)[C@H](O)[C@H](O)[C@H]3O)[C@H](O)[C@H]2NC(C)=O)[C@@H]1O

Synonyms: a [protein with EGF-like domain]-3-O-[beta-D-Gal-(1->4)-beta-D-GlcNAc-(1->3)-alpha-L-Fuc]-(L-serine/L-threonine)

MetaCyc EGF-Domain-Protein-Gal-GlcNAC-beta13-Fuc-Ser-Thr

Formed in:
- UDP-D-galactopyranose + a [protein with EGF-like domain]-3-O-[N-acteyl-beta-D-glucosaminyl-(1->3)-alpha-L-fucosyl]-(L-serine/L-threonine) <=> UDP + H+ + a [protein with EGF-like domain]-3-O-[beta-D-galactosyl-(1->4)-N-acteyl-beta-D-glucosaminyl-(1->3)-alpha-L-fucosyl]-(L-serine/L-threonine) (rxn59765)
Consumed in:
- CMP-N-acetylneuraminate + a [protein with EGF-like domain]-3-O-[beta-D-galactosyl-(1->4)-N-acteyl-beta-D-glucosaminyl-(1->3)-alpha-L-fucosyl]-(L-serine/L-threonine) <=> CMP + H+ + a [protein with EGF-like domain]-3-O-[N-acetyl-alpha-neuraminyl-(2->6)-beta-D-galactosyl-(1->4)-N-acteyl-beta-D-glucosaminyl-(1->3)-alpha-L-fucosyl]-(L-serine/L-threonine) (rxn58148)
- CMP-N-acetylneuraminate + a [protein with EGF-like domain]-3-O-[beta-D-galactosyl-(1->4)-N-acteyl-beta-D-glucosaminyl-(1->3)-alpha-L-fucosyl]-(L-serine/L-threonine) <=> CMP + H+ + a [protein with EGF-like domain]-3-O-[N-acetyl-alpha-neuraminyl-(2->3)-beta-D-galactosyl-(1->4)-N-acteyl-beta-D-glucosaminyl-(1->3)-alpha-L-fucosyl]-(L-serine/L-threonine) (rxn60529)